Automatic matches of the figure's words to Homo sapiens gene names (unchecked): CYP51A1, POR, CYP17A1, CYP19A1

Caption: Schematic representation of the possible mechanisms leading to ovarian cysts in female patients with ORD. Impaired sex steroid synthesis results in low E2 levels (right) causing hypergonadotropic hypogonadism with subsequent stimulation of the ovaries by the up-regulated gonadotropins. In addition, mutant POR affects the cholesterol synthesis pathway due to impairment of CYP51A1 activity (left) leading to decreased generation of MAS that are important for meiotic resumption and oocyte maturation. T-MAS, Testicular MAS. Each black arrow indicates an enzymatic reaction; dotted crosses indicate impairment of pathway reactions; gray arrows indicate increased (or decreased) serum levels.
Paper: Pubertal Presentation in Seven Patients with Congenital Adrenal Hyperplasia due to P450 Oxidoreductase Deficiency. Jan Idkowiak, et al. J Clin Endocrinol Metab. 2011 Mar;96(3):E453-E462. PMC3124345, F2
Pathway figure: Schematic representation of the possible mechanisms leading to ovarian cysts in female patients with ORD
